Curated chemical-gene interactions, Comparative Toxicogenomics Database
Organism: Canis lupus familiaris

Effects on cell and tissue processes:
- the compound affects response to toxic substance, in Madin Darby Canine Kidney Cells (PMID 24448832)

Compound: nickel chloride (MeSH C022838)
